SCF-SKP2 complex
KEGG module M00381
Type: Structural complex
This entry has been withdrawn from the current release.

## Required orthologs, block by block
1) complex of E3 ubiquitin-protein ligase RBX1 (RBX1, ROC1, K03868) + cullin 1 (CUL1, CDC53, K03347) + S-phase kinase-associated protein 1 (SKP1, CBF3D, K03094) + F-box and leucine-rich repeat protein 1 (S-phase kinase-associated protein 2) (SKP2, FBXL1, K03875) Genes: human RBX1, CUL1, SKP1, SKP2; budding yeast HRT1, CDC53, SKP1; Arabidopsis AT3G42830, RBX1, CUL2, AT1G43140, AT1G59790, AT1G59800, CUL1, SK18, SK4, SKP1, SK19, SK14, SK16, MEO, SK3, SK8, SK7, SK9, SK10, SK15, SK6, SK13, SK5, SK11, SK12, AT5G42190, SKP2A, SKP2B.

## Logical definition
K03868+K03347+K03094+K03875
